Organism: Homo sapiens
Source: UniProt location, location

Members (206):
2, ABITRAM, ADAM10, ADCY8, AKAP5, ALCAM, AMIGO1, ARC, ARFGEF2, ARHGAP44, ARHGEF15, ASIC1, ATCAY, ATP7A, ATXN1L, AZIN2, BACE1, C4A, C4B, CACNA1C, CALB2, CAMK2A, CAMK2N1, CAPRIN1, CASC3, CDC42, CLSTN2, CLSTN3, CNIH2, CNR2, CPEB1, CPEB3, CPEB4, CPNE6, CPT1C, CTNND2, CTTN, CYP46A1, DAB2IP, DBN1, DBNL, DGKI, DHX36, DIP2B, DLG4, DMWD, DRD1, DRP2, DSCAM, DTNB
ELAVL4, ELFN1, ELOVL5, EPHA4, EPHA5, EPHB1, EPHB2, EPHB3, ERO1A, FARP1, FGF13, FMR1, FXR1, FZD5, GABBR1, GABRA2, GABRG2, GAP43, GLRA1, GLRA3, GLRB, GOPC, GPER1, GPHN, GPR179, GPR37, GRIA1, GRIA4, GRIN2B, GRIP1, GRIPAP1, GRM1, GRM2, GRM6, HAP1, HDAC6, HTR1A, HTR2A, IGF2BP1, IL1RAPL1, INPP5A, KCNA1, KCNA2, KCNB1, KCNB2, KCNC2, KCNC3, KCND2, KCND3, KCNE3
KCNH1, KCNIP1, KCNK1, KCNK2, KCNK9, KIF17, KIF21A, KIF21B, KIF5C, KLHL20, KNDC1, L1CAM, LAMP5, LHFPL4, LMTK3, LRFN3, LRIT1, LRIT3, LRP2, LRRK2, LUZP1, LYNX1, LYPD6, LZTS3, MAP2, MAP6, MAPK8IP3, MAPT, MARK1, MARK2, MARK3, MARK4, MAST1, MAX, MINK1, MPDZ, MPP2, MYO1D, N4BP3, NCDN, NDFIP1, NECAB2, NEURL1, NGDN, NR1D1, NRDC, NSG1, NSG2, NSMF, NTRK2
OPHN1, OPN4, OPRM1, PALM, PALMD, PCDH8, PI4K2A, PLK2, PPP2R1A, PRKCG, PRR7, RAB17, RAC1, RACK1, RBM3, RGS12, RGS14, RGS8, RHOA, ROGDI, RTN4R, RTN4RL2, SAMD4A, SARM1, SEMA4F, SEPTIN14, SEPTIN4, SGCE, SLC12A5, SLC18A2, SLC4A10, SLC8A2, SLC8A3, SLITRK2, SNX14, SORCS2, SPG11, SRCIN1, SYAP1, SYNDIG1, SYT11, TMEM108, TMEM151A, TMEM185A, TMEM222, TMEM266, TPGS1, TRIM3, TRIM9, TSC22D4
TTLL7, UBXN2A, UNC5C, URI1, VSTM5, ZNF385A

Category: Dendrite